Curated chemical-gene interactions, Comparative Toxicogenomics Database
Organism: Canis lupus familiaris

Interactions in context:
- ABCB1 gene mutant form affects the reaction [the compound affects the expression of ALB mRNA] (PMID 25419811)
- ABCB1 gene mutant form affects the reaction [the compound affects the expression of DAO mRNA] (PMID 25419811)
- ABCB1 gene mutant form affects the reaction [the compound affects the expression of EBF3 mRNA] (PMID 25419811)
- ABCB1 gene mutant form affects the reaction [the compound affects the expression of GABRQ mRNA] (PMID 25419811)
- ABCB1 gene mutant form affects the reaction [the compound affects the expression of GLRA1 mRNA] (PMID 25419811)
- ABCB1 gene mutant form affects the reaction [the compound affects the expression of KLK6 mRNA] (PMID 25419811)
- ABCB1 gene mutant form affects the reaction [the compound affects the expression of MAB21L2 mRNA] (PMID 25419811)
- ABCB1 gene mutant form affects the reaction [the compound affects the expression of SLC10A4 mRNA] (PMID 25419811)
- ABCB1 gene mutant form affects the reaction [the compound affects the expression of SLC18A2 mRNA] (PMID 25419811)
- ABCB1 gene mutant form affects the reaction [the compound affects the expression of TTR mRNA] (PMID 25419811)
- ABCB1 gene mutant form results in increased susceptibility to the compound (PMID 22834856, 25419811)
- ABCB1 mutant form results in increased susceptibility to the compound (PMID 23186803)
- ABCB1 protein affects the abundance of the compound (PMID 20595473)
- ABCB1 protein mutant form results in increased susceptibility to the compound (PMID 22924731)

Compound: Ivermectin (MeSH D007559)
